Organism: Escherichia coli K-12 MG1655
Source: ECMDB

Proteins:
3-dehydroquinate dehydratase (aroD, b1693, P05194); 3-dehydroquinate synthase (aroB, b3389, P07639); 3-phosphoshikimate 1-carboxyvinyltransferase (aroA, b0908, P0A6D3); Chorismate synthase (aroC, b2329, P12008); Phospho-2-dehydro-3-deoxyheptonate aldolase, Phe-sensitive (aroG, b0754, P0AB91); Phospho-2-dehydro-3-deoxyheptonate aldolase, Trp-sensitive (aroH, b1704, P00887); Phospho-2-dehydro-3-deoxyheptonate aldolase, Tyr-sensitive (aroF, b2601, P00888); Quinate/shikimate dehydrogenase (ydiB, b1692, P0A6D5); Shikimate dehydrogenase (aroE, b3281, P15770); Shikimate kinase 2 (aroL, b0388, P0A6E1)

Metabolites:
3-Dehydro-shikimate; 3-Dehydroquinate; 3-deoxy-D-arabino-heptulosonate-7-phosphate; 5-enolpyruvyl-shikimate 3-phosphate; ADP; Adenosine triphosphate; Chorismate; D-Erythrose 4-phosphate; Hydrogen ion; NADP; NADPH; Phosphate; Phosphoenolpyruvic acid; Quinate; Shikimate 3-phosphate; Shikimic acid; Water

Reactions of these enzymes among the pathway's metabolites:
1. D-Erythrose 4-phosphate + Water + Phosphoenolpyruvic acid => Phosphate + 3-deoxy-D-arabino-heptulosonate-7-phosphate; enzyme: Phospho-2-dehydro-3-deoxyheptonate aldolase, Phe-sensitive (aroG), Phospho-2-dehydro-3-deoxyheptonate aldolase, Trp-sensitive (aroH), Phospho-2-dehydro-3-deoxyheptonate aldolase, Tyr-sensitive (aroF)
2. 3-deoxy-D-arabino-heptulosonate-7-phosphate => Phosphate + 3-Dehydroquinate; enzyme: 3-dehydroquinate synthase (aroB)
3. 3-Dehydroquinate <=> 3-Dehydro-shikimate + Water (R03084; PMID 21988831); enzyme: 3-dehydroquinate dehydratase (aroD)
4. Quinate + NADP <=> 3-Dehydroquinate + NADPH + Hydrogen Ion; enzyme: Quinate/shikimate dehydrogenase (ydiB)
5. Shikimic acid + Adenosine triphosphate => Adenosine diphosphate + Hydrogen ion + shikimate 3-phosphate + ADP + Shikimate 3-phosphate; enzyme: Shikimate kinase 2 (aroL)
6. shikimate 3-phosphate + Phosphoenolpyruvic acid => Phosphate + 5-enolpyruvyl-shikimate 3-phosphate; enzyme: 3-phosphoshikimate 1-carboxyvinyltransferase (aroA)
7. 5-enolpyruvyl-shikimate 3-phosphate => Phosphate + Chorismate; enzyme: Chorismate synthase (aroC)
8. Shikimic acid + Adenosine triphosphate => Adenosine diphosphate + Hydrogen Ion + shikimate 3-phosphate; enzyme: Shikimate kinase 2 (aroL)

Pathway: Chorismate biosynthesis (PW000816)